Type: protein
Organism: Homo sapiens

Curated causal relations that act on it:
- LRRK2 (Leucine-rich repeat serine/threonine-protein kinase 2) up-regulates the activity of [this protein] by phosphorylation at Ser533 (RPLWRQEsLQSVKNT).
  Evidence (PMID 28821568; Homo sapiens): LRRK2 phosphorylates [this protein] at Ser533 upon inflammasome activation. These data suggest that LRRK2 promotes [this protein] inflammasome activation through its kinase activity.
- TP53 (Cellular tumor antigen p53) increases the expression of [this protein] by transcriptional regulation (indirect).
  Evidence (PMID 15580302; Homo sapiens): Here we show that Ipaf, a human CED-4 homologue and an activator of caspase-1, is induced by p53. Overexpression of p53 by transfection in U2OS and A549 cells increased Ipaf mRNA levels.

Regulated entity: NLRC4
Identifier: Q9NPP4
Protein name: NLR family CARD domain-containing protein 4